Ortholog: two-component system, OmpR family, response regulator HprR
KEGG ortholog K29147
Symbol: hprR

Pathways:
* Two-component system (map02020)

Genes in model organisms:
* Escherichia coli K-12 MG1655: hprR
